Dietary adenine controls adult lifespan via adenosine nucleotide biosynthesis and AMPK, and regulates the longevity benefit of caloric restriction
Dietary adenine controls adult lifespan via adenosine nucleotide biosynthesis and AMPK, and regulates the longevity benefit of caloric restriction. Drew Stenesen, et al. Cell Metab. ;17(1):101-112. PMC3614013, Figure 2

AMP biosynthesis occurs though two distinct pathways, de novo and salvage. Adenylosuccinate Synthetase (AdSS) catalyzes the first committed step in de novo AMP biosynthesis followed by the action of Adenylosuccinate Lyase (AdSL). AMP Deaminase (AMP deam) is the reverse of these two reactions, converting adenosine monophosphate (AMP) into inosine monophosphate (IMP). The salvage pathway converts adenine, via Adenine Phosphoribosyltransferase (Aprt), or adenosine, via Adenosine Kinase (AdenoK), to AMP. Adenylate Kinase (Adk) also produces AMP from ADP substrate molecules. Prior to committed AMP biosynthesis, AdSL and Aminoimidazolecarboxamide Formyltransferase (AICAR-ft) sequentially catalyze the final reactions of IMP synthesis. IMP is a substrate for the synthesis of both AMP and guanosine monophosphate (GMP).
